# 3'-phospho-5'-adenylyl sulfate:[dermatan]-N-acetyl-D-galactosamine 4-sulfotransferase
KEGG reaction R10873

## Equation
3'-Phosphoadenylyl sulfate + Dermatan <=> Adenosine 3',5'-bisphosphate + Dermatan 4-sulfate

## Compounds
  3'-Phosphoadenylyl sulfate (C00053, C10H15N5O13P2S)
  Adenosine 3',5'-bisphosphate (C00054, C10H15N5O10P2)
  Dermatan (C01490, (C14H21NO11)n)
  Dermatan 4-sulfate (C20908, (C14H21NO14S)n)

## Substrate-product pairs
  3'-Phosphoadenylyl sulfate / Adenosine 3',5'-bisphosphate (RC00007)
  Dermatan / Dermatan 4-sulfate (RC00231)

## Enzymes
  dermatan 4-sulfotransferase (EC 2.8.2.35)

## Orthologs
  dermatan 4-sulfotransferase 1 (D4ST1, K08105): human CHST14

## Cross-references
  RHEA: 48055
